MetaCyc pathway class: Galactose Degradation

ModelSEED biochemistry holds 25 reactions in this class.

Broader classes: Sugar Degradation; Carbohydrate Degradation; Degradation/Utilization/Assimilation

Pathways whose reactions all fall in this class (7):
- D-galactose degradation I (Leloir pathway) (11 reactions)
- D-galactose degradation II (3 reactions)
- D-galactose degradation IV (5 reactions)
- D-galactose degradation V (Leloir pathway) (11 reactions)
- L-galactose degradation (1 reactions)
- lactose and galactose degradation I (5 reactions)
- UDP-α-D-galactose biosynthesis (3 reactions)